EC 5.6.1.3: plus-end-directed kinesin ATPase (BRENDA) (part 2 of 8)

Natural substrates and products (continued):
- ATP + H2O + a kinesin associated with a microtubule at position n -> ADP + phosphate + a kinesin associated with a microtubule at position n+1 (toward the plus end) (alternating site ATPase pathway, including a captive head state as an intermediate in the kinesin ATPase cycle); Rattus norvegicus [Auerbach 2005]
- ATP + H2O + a kinesin associated with a microtubule at position n -> ADP + phosphate + a kinesin associated with a microtubule at position n+1 (toward the plus end) (conventional kinesin is required for the microtubule plus-end accumulation of cytoplasmic dynein and dynactin but not for NUDF); Aspergillus nidulans [Zhang 2003]
- ATP + H2O + a kinesin associated with a microtubule at position n -> ADP + phosphate + a kinesin associated with a microtubule at position n+1 (toward the plus end) (in regulating plus end motility, KIF16B governs the spatial distribution of early endosomes in vivo and the balance between receptor recycling and degradation); Homo sapiens [Hoepfner 2005]
- ATP + H2O + a kinesin associated with a microtubule at position n -> ADP + phosphate + a kinesin associated with a microtubule at position n+1 (toward the plus end) (kinesin I and cytoplasmic dynein orchestrate glucose-stimulated insulin-containing vesicle movements in clonal MIN6 beta-cells. The majority of transport of large dense-core vesicles in beta-cells is mediated by kinesin I, whilst dynein probably contributes to the recovery of vesicles after rapid kiss-and-run exocytosis); Mus musculus [Varadi 2003]
- ATP + H2O + a kinesin associated with a microtubule at position n -> ADP + phosphate + a kinesin associated with a microtubule at position n+1 (toward the plus end) (kinesin MCAK/XKCM1destabilizes microtubules. Kinesin MCAK/XKCM1 is essential for controlling the distribution of microtubules by inducing their depolymerization); Xenopus sp. [Kinoshita 2006]
- ATP + H2O + a kinesin associated with a microtubule at position n -> ADP + phosphate + a kinesin associated with a microtubule at position n+1 (toward the plus end) (kinesin motor domain interacts with both alpha- and beta-tubulin); Drosophila sp. (in: flies) [Walker 1995]
- ATP + H2O + a kinesin associated with a microtubule at position n -> ADP + phosphate + a kinesin associated with a microtubule at position n+1 (toward the plus end) (kinesin-1 supports long-range hyphal growth. Kinesin-1, kinesin-3 and myosin-V cooperate in polarized growth. Kinesin-3 participates in acid phosphatase secretion in hyphae); Ustilago maydis [Schuchardt 2005]
- ATP + H2O + a kinesin associated with a microtubule at position n -> ADP + phosphate + a kinesin associated with a microtubule at position n+1 (toward the plus end) (kinesin-2 is required for the normal steady-state localization of late endosomes/lysosomes but not early ensosomes or recycling endosomes. Kinesin-2 contributes significantly to the plus-end-directed movement of late endosomes and lysosomes); Homo sapiens [Brown 2005]
- ATP + H2O + a kinesin associated with a microtubule at position n -> ADP + phosphate + a kinesin associated with a microtubule at position n+1 (toward the plus end) (kinesin-5 Eg5 drives the sliding of microtubules depending on their relative orientation. Eg5 has the capability of simultaneously moving at about 20 nm/s towards the plus-ends of each of the two microtubules it crosslinks. For anti-parallel microtubules, this results in relative sliding at about 40 nm/s, comparable to spindle pole separation rates in vivo. Eg5 can tether microtubule plus-ends, suggesting an additional microtubule-binding mode for Eg5); Xenopus sp. [Kapitein 2005]
- ATP + H2O + a kinesin associated with a microtubule at position n -> ADP + phosphate + a kinesin associated with a microtubule at position n+1 (toward the plus end) (monomeric kinesin Eg5 has a motor tightly bound to the microtubule during a majority of its ATPase cycle to generate and sustain force in the mitotic spindle); Homo sapiens [Cochran 2006]
- ATP + H2O + a kinesin associated with a microtubule at position n -> ADP + phosphate + a kinesin associated with a microtubule at position n+1 (toward the plus end) (plus-end-enriched motor that targets regions of podosome turnover. Kinesin KIF1C is a central player in the microtubule-dependent regulation of podosomes. The KIF1C-myosin IIA interface may play a role in facilitating podosomes dynamics in a subcellular fine-tuned manner); Homo sapiens [Kopp 2006]
- ATP + H2O + a kinesin associated with a microtubule at position n -> ADP + phosphate + a kinesin associated with a microtubule at position n+1 (toward the plus end) (the Kif18A motor domain depolymerizes microtubule plus and minus ends); Homo sapiens [Locke 2017]
- ATP + H2O + a kinesin associated with a microtubule at position n -> ADP + phosphate + a kinesin associated with a microtubule at position n+1 (toward the plus end) (the enzyme KIF3 promotes microtubule gliding); Gallus gallus [Jimeno 2006b]
- ATP + H2O + a kinesin associated with a microtubule at position n -> ADP + phosphate + a kinesin associated with a microtubule at position n+1 (toward the plus end) (the enzyme has a critical role during the metaphase-anaphase transition and cytokinesis. While the MKLP2 neck-linker is directed towards the microtubule plus-end in an ATP-like state, it does not fully dock along the motor domain. The footprint of the MKLP2 motor domain on the microtubule surface is altered compared to motile kinesins, and enhanced by kinesin-6-specific sequences); Mus musculus, Homo sapiens [Atherton 2017]
- ATP + H2O + a kinesin associated with a microtubule at position n -> ADP + phosphate + a kinesin associated with a microtubule at position n+1 (toward the plus end) (the majority of moving phagosomes are minus-end directed, the remainder moves towards microtubule plus-ends and a small subset moves bi-directionally. Minus-end movement showes pharmacological characteristics expected for dyneins, plus-end movement displayed pharmacological properties of kinesin); Mus musculus [Blocker 1997]
- ATP + H2O + a kinesin associated with a microtubule at position n -> ADP + phosphate + a kinesin associated with a microtubule at position n+1 (toward the plus end) (the rate of ER tubule extensions toward microtubule plus ends is lower than minus end-directed motility. Initiation of plus end-directed ER motility in somatic cytosol is likely to occur via activation of membrane-associated kinesin); Xenopus laevis [Lane 1999]
- GTP + H2O + a kinesin associated with a microtubule at position n -> GDP + phosphate a kinesin associated with a microtubule at position n+1 (toward the plus end); Bos taurus, Doryteuthis pealeii, Homo sapiens, Strongylocentrotus purpuratus, Drosophila sp. (in: flies), Schizosaccharomyces pombe, Arabidopsis sp., Aspergillus sp., Mus musculus, Chlamydomonas sp., Xenopus laevis, Saccharomyces cerevisiae, Caenorhabditis elegans, Cricetulus griseus, Trypanosoma cruzi, Tetrahymena sp., Drosophila melanogaster, Rattus norvegicus, Neurospora crassa, Ustilago maydis, Fusarium solani, Dictyostelium discoideum, Thermomyces lanuginosus [Vale 1985, Mitchison 1986, Schnapp 1990, Schnapp 1992, Lippincott-Schwartz 1995, Endow 1995, Kuriyama 1995, Yamazaki 1995, Song 1996, Nakagawa 1997, Santama 1998, Lane 1999, Kirchner 1999, Pollock 1999, Rice 1999, Case 2000, Tomishige 2000]

Substrates and products:
- key residues involved in kinesin-tubulin binding; Homo sapiens [Chakraborty 2015]
- ADP + phosphate a kinesin associated with a microtubule at position n+1 (toward the plus end) <=> ATP + H2O + a kinesin associated with a microtubule at position n =; Neurospora crassa [Adio 2009b]
- Alexa Fluor 647 ATP + H2O + a kinesin associated with a microtubule at position n -> Alexa Fluor 647 ADP + phosphate a kinesin associated with a microtubule at position n+1 (toward the plus end) (Alexa Fluor 647 ATP, a fluorescent ATP analog, activity determined by FRET-based assays, Förster resonance energy transfer assays. The fluorescent ATP analog can fuel kinesin-1'S processsive motion and is a suitable substrate analog, but it alters the motor's kinetic parameters); Homo sapiens [Verbrugge 2009]
- ATP + H2O + a kinesin associated with a microtubule at position n -> ADP + phosphate + a kinesin associated with a microtubule at position n+1 (toward the plus end); Drosophila sp. (in: flies), Mus musculus, Tetrahymena thermophila, Entamoeba histolytica, Gallus gallus, Rattus norvegicus, Ustilago maydis, Saccharomyces cerevisiae, Xenopus laevis, Homo sapiens, Dictyostelium discoideum, Drosophila melanogaster, Neurospora crassa, Oryza sativa Japonica Group, Trypanosoma brucei, Trypanosoma brucei 427 [Walker 1995, Blocker 1997, Awan 2004, Dastidar 2006, Jimeno 2006b, Auerbach 2005, Schuchardt 2005, Varga 2006, Kwok 2006, Brown 2005, Klein 2007, Roehlk 2008, Luo 2008, Yamada 2007, Thoresen 2008, Hackney 2009, Yildiz 2008, Cochran 2009, van den Wildenberg 2008, Mans 2008, Kapitein 2008, Martinez 2008, Adio 2009a, Asenjo 2009, Verbrugge 2009]
- ATP + H2O + a kinesin associated with a microtubule at position n -> ADP + phosphate + a kinesin associated with a microtubule at position n+1 (toward the plus end); further papers [Adio 2009b, Abualhasan 2012, Umezu 2011, Zhao 2010, Parke 2010, Nagarajan 2012, Hu 2012a, Atherton 2017]
- ATP + H2O + a kinesin associated with a microtubule at position n -> ADP + phosphate + a kinesin associated with a microtubule at position n+1 (toward the plus end) (Eg5 is a homotetrameric kinesin-5 involved in centrosome separation and assembly of the bipolar mitotic spindle. The stable dimer Eg5-513 promotes robust plus-end-directed microtubule gliding at a rate similar to that of homotetrameric Eg5 in vitro. Eg5-513 exhibits slow ATP turnover, high affinity for ATP, and a weakened affinity for microtubules when compared to monomeric Eg5); Homo sapiens [Krzysiak 2006]
- ATP + H2O + a kinesin associated with a microtubule at position n -> ADP + phosphate + a kinesin associated with a microtubule at position n+1 (toward the plus end) (KIF16B is a plus end-directed motor); Homo sapiens [Hoepfner 2005]
- ATP + H2O + a kinesin associated with a microtubule at position n -> ADP + phosphate + a kinesin associated with a microtubule at position n+1 (toward the plus end) (KIF4 moves along microtubules toward the plus-end); Rattus norvegicus [Bisbal 2009]
- ATP + H2O + a kinesin associated with a microtubule at position n -> ADP + phosphate + a kinesin associated with a microtubule at position n+1 (toward the plus end) (MCAK moves along the microtubule lattice in one-dimensional random walk); Homo sapiens [Helenius 2006]
- ATP + H2O + a kinesin associated with a microtubule at position n -> ADP + phosphate + a kinesin associated with a microtubule at position n+1 (toward the plus end) (a single ATP hydrolysis triggers a single stepping movement of a single KIF1A monomer); Mus musculus [Okada 2003]
- ATP + H2O + a kinesin associated with a microtubule at position n -> ADP + phosphate + a kinesin associated with a microtubule at position n+1 (toward the plus end) (centralspindlin is a plus-end-directed motor. Centralspindlin cannot utilize MgGTP to generate force for microtubule movement); Drosophila melanogaster [Tao 2016]
- ATP + H2O + a kinesin associated with a microtubule at position n -> ADP + phosphate + a kinesin associated with a microtubule at position n+1 (toward the plus end) (in vitro ATPase activity of the purified motor domain of TbKIN-D); Trypanosoma brucei [Hu 2012b]
- ATP + H2O + a kinesin associated with a microtubule at position n -> ADP + phosphate + a kinesin associated with a microtubule at position n+1 (toward the plus end) (individual dimers of the mitotic kinesin motor Eg5 step processively and support substantial loads in vitro); Homo sapiens [Valentine 2006]
- ATP + H2O + a kinesin associated with a microtubule at position n -> ADP + phosphate + a kinesin associated with a microtubule at position n+1 (toward the plus end) (kinesin switches from weak to strong binding via ADP release, and back again via ADP trapping); Drosophila sp. (in: flies) [Crevel 1996]
- ATP + H2O + a kinesin associated with a microtubule at position n -> ADP + phosphate + a kinesin associated with a microtubule at position n+1 (toward the plus end) (kinesin-1 motor is required for efficient microtubule bundling and participates in microtubule bending in vivo); Ustilago maydis [Straube 2006]
- ATP + H2O + a kinesin associated with a microtubule at position n -> ADP + phosphate + a kinesin associated with a microtubule at position n+1 (toward the plus end) (kinesin-13 neck sequence makes a significant contribution to depolymerization afficiency, and is essential to enable these motors to control cellular microtubule dynamics); Cricetulus griseus [Moores 2006]
- ATP + H2O + a kinesin associated with a microtubule at position n -> ADP + phosphate + a kinesin associated with a microtubule at position n+1 (toward the plus end) (kinesin-8 expressed in insect cells forms a heterodimer that hydrolyzes ATP in a microtubule-dependent manner and moves on microtubules toward their plus ends); Schizosaccharomyces pombe [Grissom 2009]
- ATP + H2O + a kinesin associated with a microtubule at position n -> ADP + phosphate + a kinesin associated with a microtubule at position n+1 (toward the plus end) (kinesin-8/Kip3 uses ATP hydrolysis for stepping on the microtubule lattice, but at the plus-end, Kip3 undergoes a switch. Its ATPase activity is suppressed when it binds tightly to the curved conformation of tubulin. This prolongs plus-end binding, stabilizes protofilament curvature, and ultimately promotes microtubule disassembly); Saccharomyces cerevisiae [Arellano-Santoyo 2017]
- ATP + H2O + a kinesin associated with a microtubule at position n -> ADP + phosphate + a kinesin associated with a microtubule at position n+1 (toward the plus end) (microtubules and kinesin I are required for the selective accumulation of oskar mRNA at the posterior cortex of the Drosophila melanogaster oocyte); Drosophila melanogaster [Cha 2002]
- ATP + H2O + a kinesin associated with a microtubule at position n -> ADP + phosphate + a kinesin associated with a microtubule at position n+1 (toward the plus end) (modeling reveals key nucleotide-dependent changes in the structure and flexibility of the nucleotide-binding pocket and the tubulin-binding site, and allosterically coupled motions driving the APO to ATP transition of ATPase states, extension and shortening of alpha4 helix during the ATPase cycle; product: structural mechanism of ADP release); Homo sapiens [Chakraborty 2015]
- ATP + H2O + a kinesin associated with a microtubule at position n -> ADP + phosphate + a kinesin associated with a microtubule at position n+1 (toward the plus end) (nucleotide-induced conformational change catalytic method); Mus musculus [Chang 2013]
- ATP + H2O + a kinesin associated with a microtubule at position n -> ADP + phosphate + a kinesin associated with a microtubule at position n+1 (toward the plus end) (plus-end directed kinesin motor moves in a non-processive fashion to its destination); Neurospora crassa [Adio 2006]
- ATP + H2O + a kinesin associated with a microtubule at position n -> ADP + phosphate + a kinesin associated with a microtubule at position n+1 (toward the plus end) (plus-end-enriched motor that targets regions of podosome turnover); Homo sapiens [Kopp 2006]
- ATP + H2O + a kinesin associated with a microtubule at position n -> ADP + phosphate + a kinesin associated with a microtubule at position n+1 (toward the plus end) (product: analysis of structures of ADP-bound kinesin); Homo sapiens [Shang 2014]
- ATP + H2O + a kinesin associated with a microtubule at position n -> ADP + phosphate + a kinesin associated with a microtubule at position n+1 (toward the plus end) (product: existence of an ATP gate that operates independently of the microtubule lattice, by ATP-dependent release of steric or allosteric block on the tubulin binding site of the tethered kinesin-ADP head); Rattus norvegicus, Neurospora crassa [Alonso 2007]
- ATP + H2O + a kinesin associated with a microtubule at position n -> ADP + phosphate + a kinesin associated with a microtubule at position n+1 (toward the plus end) (the DASH complex and Klp5/Klp6 kinesin coordinate bipolar chromosome attachment in fission yeast); Schizosaccharomyces pombe [Sanchez-Perez 2005]
- ATP + H2O + a kinesin associated with a microtubule at position n -> ADP + phosphate + a kinesin associated with a microtubule at position n+1 (toward the plus end) (the microtubule-Eg5 complex binds MgATP tightly, followed by rapid ATP hydrolysis with a subsequent slow step that limits steady-state turnover. Presence of microtubules accelerates the kinetics of each step in the ATPase pathway and amplifies the nucleotide-dependent structural transitions required for force generation. Phosphate product release and Eg5 detachment from the microtubule are coupled with a step occuring at the slow rate after ATP hydrolysis followed by the second step occuring more rapidly); Homo sapiens [Cochran 2006]
- ATP + H2O + a kinesin associated with a microtubule at position n -> ADP + phosphate + a kinesin associated with a microtubule at position n+1 (toward the plus end) (the movement of newly assembled african swine fever virus particles from the factory to the cell surface is dependent on conventional kinesin); Chlorocebus aethiops [Jouvenet 2004]
- ATP + H2O + a kinesin associated with a microtubule at position n -> ADP + phosphate + a kinesin associated with a microtubule at position n+1 (toward the plus end) (unconventional ATPase cycle, adapted for microtubule depolymerization, low basal activity is accelerated by tubulin and microtubles); Homo sapiens [Friel 2011]
- methylanthraniloyl-ATP + H2O + a kinesin associated with a microtubule at position n -> methylanthraniloyl-ADP + phosphate a kinesin associated with a microtubule at position n+1 (toward the plus end) (unconventional ATPase cycle, adapted for microtubule depolymerization, low basal activity is accelerated by tubulin and microtubles); Homo sapiens [Friel 2011]

References:
[Vale 1985] Vale, R.D.; Reese, T.S.; Sheetz, M.P. Identification of a novel force-generating protein, kinesin, involved in microtubule-based motility (1985), Cell, 42, 39-50.
[Mitchison 1986] Mitchison, T.J. The role of microtubule polarity in the movement of kinesin and kinetochores (1986), J. Cell Sci. Suppl., 5, 121-128.
[Schnapp 1990] Schnapp, B.J.; Crise, B.; Sheetz, M.P.; Reese, T.S.; Khan, S. Delayed start-up of kinesin-driven microtubule gliding following inhibition by adenosine 5'-[beta,gamma-imido]triphosphate (1990), Proc. Natl. Acad. Sci. USA, 87, 10053-10057.
[Schnapp 1992] Schnapp, B.J.; Reese, T.S.; Bechtold, R. Kinesin is bound with high affinity to squid axon organelles that move to the plus-end of microtubules (1992), J. Cell Biol., 119, 389-399.
[Lippincott-Schwartz 1995] Lippincott-Schwartz, J.; Cole, N.B.; Marotta, A.; Conrad, P.A.; Bloom, G.S. Kinesin is the motor for microtubule-mediated Golgi-to-ER membrane traffic [published errata appear in J Cell Biol 1995 Mar;128(5):following 988 and 1995 May;129(3):893] (1995), J. Cell Biol., 128, 293-306.
[Endow 1995] Endow, S.A. Determinants of motor polarity in the kinesin proteins (1995), Biophys. J., 68, 271S-274S.
[Kuriyama 1995] Kuriyama, R.; Kofron, M.; Essner, R.; Kato, T.; Dragas-Granoic, S.; Omoto, C.K.; Khodjakov, A. Characterization of a minus end-directed kinesin-like motor protein from cultured mammalian cells (1995), J. Cell Biol., 129, 1049-1059.
[Yamazaki 1995] Yamazaki, H.; Nakata, T.; Okada, Y.; Hirokawa, N. KIF3A/B: a heterodimeric kinesin superfamily protein that works as a microtubule plus end-directed motor for membrane organelle transport (1995), J. Cell Biol., 130, 1387-1399.
[Song 1996] Song, H.; Endow, S.A. Binding sites on microtubules of kinesin motors of the same or opposite polarity (1996), Biochemistry, 35, 11203-11209.
[Nakagawa 1997] Nakagawa, T.; Tanaka, Y.; Matsuoka, E.; Kondo, S.; Okada, Y.; Noda, Y.; Kanai, Y.; Hirokawa, N. Identification and classification of 16 new kinesin superfamily (KIF) proteins in mouse genome (1997), Proc. Natl. Acad. Sci. USA, 94, 9654-9659.
[Santama 1998] Santama, N.; Krijnse-Locker, J.; Griffiths, G.; Noda, Y.; Hirokawa, N.; Dotti, C.G. KIF2beta, a new kinesin superfamily protein in non-neuronal cells, is associated with lysosomes and may be implicated in their centrifugal translocation (1998), EMBO J., 17, 5855-5867.
[Lane 1999] Lane, J.D.; Allan, V.J. Microtubule-based endoplasmic reticulum motility in Xenopus laevis: activation of membrane-associated kinesin during development (1999), Mol. Biol., 10, 1909-1922.
[Kirchner 1999] Kirchner, J.; Woehlke, G.; Schliwa, M. Universal and unique features of kinesin motors: insights from a comparison of fungal and animal conventional kinesins (1999), Biol. Chem., 380, 915-921.
[Pollock 1999] Pollock, N.; de Hostos, E.L.; Turck, C.W.; Vale, R.D. Reconstitution of membrane transport powered by a novel dimeric kinesin motor of the Unc104/KIF1A family purified from Dictyostelium (1999), J. Cell Biol., 147, 493-506.
[Rice 1999] Rice, S.; Lin, A.W.; Safer, D.; Hart, C.L.; Naber, N.; Carragher, B.O.; Cain, S.M.; Pechatnikova, E.; Wilson-Kubalek, E.M.; Whittaker, M.; Pate, E.; Cooke, R.; Taylor, E.W.; Milligan, R.A.; Vale, R.D. A structural change in the kinesin motor protein that drives motility (1999), Nature, 402, 778-784.
[Case 2000] Case, R.B.; Rice, S.; Hart, C.L.; Ly, B.; Vale, R.D. Role of the kinesin neck linker and catalytic core in microtubule-based motility (2000), Curr. Biol., 10, 157-160.
[Tomishige 2000] Tomishige, M.; Vale, R.D. Controlling kinesin by reversible disulfide cross-linking. Identifying the motility-producing conformational change (2000), J. Cell Biol., 151, 1081-1092.
[Walker 1995] Walker, R.A. Ncd and kinesin motor domains interact with both alpha- and beta-tubulin (1995), Proc. Natl. Acad. Sci. USA, 92, 5960-5964.
[Crevel 1996] Crevel, I.M.; Lockhart, A.; Cross, R.A. Weak and strong states of kinesin and ncd (1996), J. Mol. Biol., 257, 66-76.
[Blocker 1997] Blocker, A.; Severin, F.F.; Burkhardt, J.K.; Bingham, J.B.; Yu, H.; Olivo, J.C.; Schroer, T.A.; Hyman, A.A.; Griffiths, G. Molecular requirements for bi-directional movement of phagosomes along microtubules (1997), J. Cell Biol., 137, 113-129.
[Varadi 2003] Varadi, A.; Tsuboi, T.; Johnson-Cadwell, L.I.; Allan, V.J.; Rutter, G.A. Kinesin I and cytoplasmic dynein orchestrate glucose-stimulated insulin-containing vesicle movements in clonal MIN6 beta-cells (2003), Biochem. Biophys. Res. Commun., 311, 272-282.
[Jouvenet 2004] Jouvenet, N.; Monaghan, P.; Way, M.; Wileman, T. Transport of African swine fever virus from assembly sites to the plasma membrane is dependent on microtubules and conventional kinesin (2004), J. Virol., 78, 7990-8001.
[Zhang 2003] Zhang, J.; Li, S.; Fischer, R.; Xiang, X. Accumulation of cytoplasmic dynein and dynactin at microtubule plus ends in Aspergillus nidulans is kinesin dependent (2003), Mol. Biol. Cell, 14, 1479-1488.
[Cha 2002] Cha, B.J.; Serbus, L.R.; Koppetsch, B.S.; Theurkauf, W.E. Kinesin I-dependent cortical exclusion restricts pole plasm to the oocyte posterior (2002), Nat. Cell Biol., 4, 592-598.
[Okada 2003] Okada, Y.; Higuchi, H.; Hirokawa, N. Processivity of the single-headed kinesin KIF1A through biased binding to tubulin (2003), Nature, 424, 574-577.
[Cochran 2006] Cochran, J.C.; Krzysiak, T.C.; Gilbert, S.P. Pathway of ATP hydrolysis by monomeric kinesin Eg5 (2006), Biochemistry, 45, 12334-12344.
[Hoepfner 2005] Hoepfner, S.; Severin, F.; Cabezas, A.; Habermann, B.; Runge, A.; Gillooly, D.; Stenmark, H.; Zerial, M. Modulation of receptor recycling and degradation by the endosomal kinesin KIF16B (2005), Cell, 121, 437-450.
[Moores 2006] Moores, C.A.; Cooper, J.; Wagenbach, M.; Ovechkina, Y.; Wordeman, L.; Milligan, R.A. The role of the kinesin-13 neck in microtubule depolymerization (2006), Cell Cycle, 5, 1812-1815.
[Awan 2004] Awan, A.; Bernstein, M.; Hamasaki, T.; Satir, P. Cloning and characterization of Kin5, a novel Tetrahymena ciliary kinesin II (2004), Cell Motil. Cytoskeleton, 58, 1-9.
[Dastidar 2006] Dastidar, P.G.; Majumder, S.; Lohia, A. Eh Klp5 is a divergent member of the kinesin 5 family that regulates genome content and microtubular assembly in Entamoeba histolytica (2006), Cell. Microbiol., 9, 316-328.
[Sanchez-Perez 2005] Sanchez-Perez, I.; Renwick, S.J.; Crawley, K.; Karig, I.; Buck, V.; Meadows, J.C.; Franco-Sanchez, A.; Fleig, U.; Toda, T.; Millar, J.B. The DASH complex and Klp5/Klp6 kinesin coordinate bipolar chromosome attachment in fission yeast (2005), EMBO J., 24, 2931-2943.
[Krzysiak 2006] Krzysiak, T.C.; Wendt, T.; Sproul, L.R.; Tittmann, P.; Gross, H.; Gilbert, S.P.; Hoenger, A. A structural model for monastrol inhibition of dimeric kinesin Eg5 (2006), EMBO J., 25, 2263-2273.
[Jimeno 2006b] Jimeno, D.; Feiner, L.; Lillo, C.; Teofilo, K.; Goldstein, L.S.; Pierce, E.A.; Williams, D.S. Analysis of kinesin-2 function in photoreceptor cells using synchronous Cre-loxP knockout of Kif3a with RHO-Cre (2006), Invest. Ophthalmol. Vis. Sci., 47, 5039-5046.
[Adio 2006] Adio, S.; Bloemink, M.; Hartel, M.; Leier, S.; Geeves, M.A.; Woehlke, G. Kinetic and mechanistic basis of the non-processive Kinesin-3 motor NcKin3 (2006), J. Biol. Chem., 248, 37782-37793.
[Auerbach 2005] Auerbach, S.D.; Johnson, K.A. Alternating site ATPase pathway of rat conventional kinesin (2005), J. Biol. Chem., 280, 37048-37060.
[Kinoshita 2006] Kinoshita, K.; Noetzel, T.L.; Arnal, I.; Drechsel, D.N.; Hyman, A.A. Global and local control of microtubule destabilization promoted by a catastrophe kinesin MCAK/XKCM1 (2006), J. Muscle Res. Cell Motil., 27, 107-114.
[Schuchardt 2005] Schuchardt, I.; Assmann, D.; Thines, E.; Schuberth, C.; Steinberg, G. Myosin-V, kinesin-1, and kinesin-3 cooperate in hyphal growth of the fungus Ustilago maydis (2005), Mol. Biol. Cell, 16, 5191-5201.
[Kopp 2006] Kopp, P.; Lammers, R.; Aepfelbacher, M.; Woehlke, G.; Rudel, T.; Machuy, N.; Steffen, W.; Linder, S. The kinesin KIF1C and microtubule plus ends regulate podosome dynamics in macrophages (2006), Mol. Biol. Cell, 17, 2811-2823.
[Straube 2006] Straube, A.; Hause, G.; Fink, G.; Steinberg, G. Conventional kinesin mediates microtubule-microtubule interactions in vivo (2006), Mol. Biol. Cell, 17, 907-916.
[Valentine 2006] Valentine, M.T.; Fordyce, P.M.; Krzysiak, T.C.; Gilbert, S.P.; Block, S.M. Individual dimers of the mitotic kinesin motor Eg5 step processively and support substantial loads in vitro (2006), Nat. Cell Biol., 8, 470-476.
[Varga 2006] Varga, V.; Helenius, J.; Tanaka, K.; Hyman, A.A.; Tanaka, T.U.; Howard, J. Yeast kinesin-8 depolymerizes microtubules in a length-dependent manner (2006), Nat. Cell Biol., 8, 957-962.
[Kwok 2006] Kwok, B.H.; Kapitein, L.C.; Kim, J.H.; Peterman, E.J.; Schmidt, C.F.; Kapoor, T.M. Allosteric inhibition of kinesin-5 modulates its processive directional motility (2006), Nat. Chem. Biol., 2, 480-485.
[Kapitein 2005] Kapitein, L.C.; Peterman, E.J.; Kwok, B.H.; Kim, J.H.; Kapoor, T.M.; Schmidt, C.F. The bipolar mitotic kinesin Eg5 moves on both microtubules that it crosslinks (2005), Nature, 435, 114-118.
[Helenius 2006] Helenius, J.; Brouhard, G.; Kalaidzidis, Y.; Diez, S.; Howard, J. The depolymerizing kinesin MCAK uses lattice diffusion to rapidly target microtubule ends (2006), Nature, 441, 115-119.
[Brown 2005] Brown, C.L.; Maier, K.C.; Stauber, T.; Ginkel, L.M.; Wordeman, L.; Vernos, I.; Schroer, T.A. Kinesin-2 is a motor for late endosomes and lysosomes (2005), Traffic, 6, 1114-1124.
[Klein 2007] Klein, E.; DeBonis, S.; Thiede, B.; Skoufias, D.A.; Kozielski, F.; Lebeau, L. New chemical tools for investigating human mitotic kinesin Eg5 (2007), Bioorg. Med. Chem., 15, 6474-6488.
[Roehlk 2008] Roehlk, C.; Rohlfs, M.; Leier, S.; Schliwa, M.; Liu, X.; Parsch, J.; Woehlke, G. Properties of the Kinesin-1 motor DdKif3 from Dictyostelium discoideum (2008), Eur. J. Cell Biol., 87, 237-249.
[Luo 2008] Luo, L.; Carson, J.D.; Molnar, K.S.; Tuske, S.J.; Coales, S.J.; Hamuro, Y.; Sung, C.M.; Sudakin, V.; Auger, K.R.; Dhanak, D.; Jackson, J.R.; Huang, P.S.; Tummino, P.J.; Copeland, R.A. Conformation-dependent ligand regulation of ATP hydrolysis by human KSP - activation of basal hydrolysis and inhibition of microtubule-stimulated hydrolysis by a single, small molecule modulator (2008), J. Am. Chem. Soc., 130, 7584-7591.
[Yamada 2007] Yamada, M.D.; Nakajima, Y.; Maeda, H.; Maruta, S. Photocontrol of kinesin ATPase activity using an azobenzene derivative (2007), J. Biochem., 142, 691-698.
[Alonso 2007] Alonso, M.C.; Drummond, D.R.; Kain, S.; Hoeng, J.; Amos, L.; Cross, R.A. An ATP gate controls tubulin binding by the tethered head of kinesin-1 (2007), Science, 316, 120-123.
[Thoresen 2008] Thoresen, T.; Gelles, J. Processive movement by a kinesin heterodimer with an inactivating mutation in one head (2008), Biochemistry, 47, 9514-9521.
[Hackney 2009] Hackney, D.D.; Baek, N.; Snyder, A.C. Half-site inhibition of dimeric kinesin head domains by monomeric tail domains (2009), Biochemistry, 48, 3448-3456.
[Yildiz 2008] Yildiz, A.; Tomishige, M.; Gennerich, A.; Vale, R.D. Intramolecular strain coordinates kinesin stepping behavior along microtubules (2008), Cell, 134, 1030-1041.
[Cochran 2009] Cochran, J.C.; Sindelar, C.V.; Mulko, N.K.; Collins, K.A.; Kong, S.E.; Hawley, R.S.; Kull, F.J. ATPase cycle of the nonmotile kinesin NOD allows microtubule end tracking and drives chromosome movement (2009), Cell, 136, 110-122.
[van den Wildenberg 2008] van den Wildenberg, S.M.; Tao, L.; Kapitein, L.C.; Schmidt, C.F.; Scholey, J.M.; Peterman, E.J. The homotetrameric kinesin-5 KLP61F preferentially crosslinks microtubules into antiparallel orientations (2008), Curr. Biol., 18, 1860-1864.
[Mans 2008] Mans, D.A.; Lolkema, M.P.; van Beest, M.; Daenen, L.G.; Voest, E.E.; Giles, R.H. Mobility of the von Hippel-Lindau tumour suppressor protein is regulated by kinesin-2 (2008), Exp. Cell Res., 314, 1229-1236.
[Bisbal 2009] Bisbal, M.; Wojnacki, J.; Peretti, D.; Ropolo, A.; Sesma, J.; Jausoro, I.; Caceres, A. KIF4 mediates anterograde translocation and positioning of ribosomal constituents to axons (2009), J. Biol. Chem., 284, 9489-9497.
[Kapitein 2008] Kapitein, L.C.; Kwok, B.H.; Weinger, J.S.; Schmidt, C.F.; Kapoor, T.M.; Peterman, E.J. Microtubule cross-linking triggers the directional motility of kinesin-5 (2008), J. Cell Biol., 182, 421-428.
[Martinez 2008] Martinez, N.W.; Xue, X.; Berro, R.G.; Kreitzer, G.; Resh, M.D. Kinesin KIF4 regulates intracellular trafficking and stability of the human immunodeficiency virus type 1 Gag polyprotein (2008), J. Virol., 82, 9937-9950.
[Grissom 2009] Grissom, P.M.; Fiedler, T.; Grishchuk, E.L.; Nicastro, D.; West, R.R.; McIntosh, J.R. Kinesin-8 from fission yeast: a heterodimeric, plus-end-directed motor that can couple microtubule depolymerization to cargo movement (2009), Mol. Biol. Cell, 20, 963-972.
[Adio 2009a] Adio, S.; Jaud, J.; Ebbing, B.; Rief, M.; Woehlke, G. Dissection of kinesins processivity (2009), PLoS ONE, 4, e4612.
[Asenjo 2009] Asenjo, A.B.; Sosa, H. A mobile kinesin-head intermediate during the ATP-waiting state (2009), Proc. Natl. Acad. Sci. USA, 106, 5657-5662.
[Verbrugge 2009] Verbrugge, S.; Lechner, B.; Woehlke, G.; Peterman, E.J. Alternating-site mechanism of kinesin-1 characterized by single-molecule FRET using fluorescent ATP analogues (2009), Biophys. J., 97, 173-182.
[Adio 2009b] Adio, S.; Woehlke, G. Properties of the kinesin-3 NcKin3 motor domain and implications for neck function (2009), FEBS J., 276, 3641-3655.
[Friel 2011] Friel, C.T.; Howard, J. The kinesin-13 MCAK has an unconventional ATPase cycle adapted for microtubule depolymerization (2011), EMBO J., 30, 3928-3939.
[Abualhasan 2012] Abualhasan, M.; Good, J.; Wittayanarakul, K.; Anthony, N.; Berretta, G.; Rath, O.; Kozielski, F.; Sutcliffe, O.; MacKay, S. Doing the methylene shuffle - Further insights into the inhibition of mitotic kinesin Eg5 with S-trityl L-cysteine (2012), Eur. J. Med. Chem., 54, 483-498.
[Umezu 2011] Umezu, N.; Umeki, N.; Mitsui, T.; Kondo, K.; Maruta, S. Characterization of a novel rice kinesin O12 with a calponin homology domain (2011), J. Biochem., 149, 91-101.
[Zhao 2010] Zhao, Y.C.; Kull, F.J.; Cochran, J.C. Modulation of the kinesin ATPase cycle by neck linker docking and microtubule binding (2010), J. Biol. Chem., 285, 25213-25220.
[Parke 2010] Parke, C.; Wojcik, E.; Kim, S.; Worthylake, D. ATP hydrolysis in Eg5 kinesin involves a catalytic two-water mechanism (2010), J. Biol. Chem., 285, 5859-5867.
[Nagarajan 2012] Nagarajan, S.; Skoufias, D.A.; Kozielski, F.; Pae, A.N. Receptor-ligand interaction-based virtual screening for novel Eg5/kinesin spindle protein inhibitors (2012), J. Med. Chem., 55, 2561-2573.
[Hu 2012a] Hu, L.; Hu, H.; Li, Z. A kinetoplastid-specific kinesin is required for cytokinesis and for maintenance of cell morphology in Trypanosoma brucei (2012), Mol. Microbiol., 83, 565-578.
[Chakraborty 2015] Chakraborty, S.; Zheng, W. Decrypting the structural, dynamic, and energetic basis of a monomeric kinesin interacting with a tubulin dimer in three ATPase states by all-atom molecular dynamics simulation (2015), Biochemistry, 54, 859-869.
[Shang 2014] Shang, Z.; Zhou, K.; Xu, C.; Csencsits, R.; Cochran, J.C.; Sindelar, C.V. High-resolution structures of kinesin on microtubules provide a basis for nucleotide-gated force-generation (2014), eLife, 3, e04686.
[Hu 2012b] Hu, H.; Hu, L.; Yu, Z.; Chasse, A.E.; Chu, F.; Li, Z. An orphan kinesin in trypanosomes cooperates with a kinetoplastid-specific kinesin to maintain cell morphology by regulating subpellicular microtubules (2012), J. Cell Sci., 125, 4126-4136.
[Chang 2013] Chang, Q.; Nitta, R.; Inoue, S.; Hirokawa, N. Structural basis for the ATP-induced isomerization of kinesin (2013), J. Mol. Biol., 425, 1869-1880.
[Arellano-Santoyo 2017] Arellano-Santoyo, H.; Geyer, E.A.; Stokasimov, E.; Chen, G.Y.; Su, X.; Hancock, W.; Rice, L.M.; Pellman, D. A tubulin binding switch underlies Kip3/Kinesin-8 depolymerase activity (2017), Dev. Cell, 42, 37-51.e8 .
[Atherton 2017] Atherton, J.; Yu, I.M.; Cook, A.; Muretta, J.M.; Joseph, A.; Major, J.; Sourigues, Y.; Clause, J.; Topf, M.; Rosenfeld, S.S.; Houdusse, A.; Moores, C.A. The divergent mitotic kinesin MKLP2 exhibits atypical structure and mechanochemistry (2017), eLife, 6, e27793 .
[Tao 2016] Tao, L.; Fasulo, B.; Warecki, B.; Sullivan, W. Tum/RacGAP functions as a switch activating the Pav/kinesin-6 motor (2016), Nat. Commun., 7, 11182 .
[Locke 2017] Locke, J.; Joseph, A.P.; Pena, A.; Moeckel, M.M.; Mayer, T.U.; Topf, M.; Moores, C.A. Structural basis of human kinesin-8 function and inhibition (2017), Proc. Natl. Acad. Sci. USA, 114, E9539-E9548 .